Ligand: KF26777
Type: synthetic organic

Targets:
- A1 receptor [ADORA1] (antagonist, selective; pKi 5.7; human; PMID 12063073)
- A2A receptor [ADORA2A] (antagonist, selective; pKi 6.3; human; PMID 12063073)
- A2B receptor [ADORA2B] (antagonist, selective; pKi 6.2; human; PMID 12063073)
- A3 receptor [ADORA3] (antagonist, selective; pKi 9.7; human; PMID 12063073)